L-histidine degradation into L-glutamate in Brucella ovis (strain ATCC 25840 / 63/290 / NCTC 10512)

Class: Amino-acid degradation

Sub-pathway: N-formimidoyl-L-glutamate from L-histidine
Step 1 of 3: Histidine ammonia-lyase, gene hutH (BOV_A0872), UniProt A5VVJ6, EC 4.3.1.3
  L-histidine = trans-urocanate + NH4(+) [RHEA:21232]
  Location: Cytoplasm
  Evidence for the pathway: by sequence model
Step 2 of 3: Urocanate hydratase, gene hutU (BOV_A0874), UniProt A5VVJ8, EC 4.2.1.49
  4-imidazolone-5-propanoate = trans-urocanate + H2O [RHEA:13101]
  Cofactors: NAD(+)
  Location: Cytoplasm
  Function: Catalyzes the conversion of urocanate to 4-imidazolone-5-propionate.
  Evidence for the pathway: by sequence model
Step 3 of 3: Imidazolonepropionase, gene hutI (BOV_A0871), UniProt A5VVJ5, EC 3.5.2.7
  4-imidazolone-5-propanoate + H2O = N-formimidoyl-L-glutamate [RHEA:23660]
  Cofactors: Zn(2+), Fe(3+)
  Location: Cytoplasm
  Evidence for the pathway: by sequence model
